One subsystem of iNJ661, a genome-scale metabolic model of Mycobacterium tuberculosis H37Rv: 23 reactions and 30 genes.

- D-Glucose 1-phosphate ⇌ D-Glucose 6-phosphate in the cytosol. Phosphoglucomutase (EC 5.4.2.2, 5.4.2.8, 5.4.2.5), encoded by pgmA [Rv3068c].
- D-Glucose 6-phosphate ⇌ D-Fructose 6-phosphate in the cytosol. Glucose-6-phosphate isomerase (EC 5.3.1.9), encoded by pgi [Rv0946c].
- ATP + D-Fructose 6-phosphate → ADP + D-Fructose 1,6-bisphosphate + H+ in the cytosol. Phosphofructokinase (EC 2.7.1.11), encoded by pfkB [Rv2029c] and pfkA [Rv3010c].
- D-Fructose 1,6-bisphosphate + H2O → D-Fructose 6-phosphate + Phosphate in the cytosol. Fructose-bisphosphatase (EC 3.1.3.11), encoded by glpX [Rv1099c].
- D-Fructose 1,6-bisphosphate ⇌ Dihydroxyacetone phosphate + Glyceraldehyde 3-phosphate in the cytosol. Fructose-bisphosphate aldolase (EC 4.1.2.13), encoded by fba [Rv0363c].
- Dihydroxyacetone phosphate ⇌ Glyceraldehyde 3-phosphate in the cytosol. Triose-phosphate isomerase (EC 5.3.1.1), encoded by tpi [Rv1438].
- Glyceraldehyde 3-phosphate + Nicotinamide adenine dinucleotide + Phosphate ⇌ 3-Phospho-D-glyceroyl phosphate + H+ + Nicotinamide adenine dinucleotide - reduced in the cytosol. Glyceraldehyde-3-phosphate dehydrogenase (EC 1.2.1.12, 1.2.1.59), encoded by gap [Rv1436].
- 3-Phospho-D-glycerate + ATP ⇌ 3-Phospho-D-glyceroyl phosphate + ADP in the cytosol. Phosphoglycerate kinase (EC 2.7.2.3), encoded by pgk [Rv1437].
- D-Glucose 6-phosphate + H2O ⇌ D-Glucose + Phosphate in the cytosol. Glucose-6-phosphate phosphatase (EC 3.1.3.9, 3.1.3.58), encoded by ppgK [Rv2702].
- ATP + D-Glucose → ADP + D-Glucose 6-phosphate + H+ in the cytosol. Hexokinase (D-glucose:ATP) (EC 2.7.1.1, 2.7.1.2), encoded by Rv0650.
- D-Glycerate 2-phosphate ⇌ 3-Phospho-D-glycerate in the cytosol. Phosphoglycerate mutase (EC 5.4.2.1, 5.4.2.11, 5.4.2.12), encoded by gpm1 [Rv0489].
- L-Lactate + Nicotinamide adenine dinucleotide ⇌ H+ + Nicotinamide adenine dinucleotide - reduced + Pyruvate in the cytosol. L-lactate dehydrogenase (EC 1.1.1.27), encoded by Rv0694.
- H+ + Pyruvate → Acetaldehyde + CO2 in the cytosol. Pyruvate decarboxylase (EC 4.1.1.1), encoded by adhE1 [Rv0162c].
- Acetaldehyde + H2O + Nicotinamide adenine dinucleotide → Acetate + 2 H+ + Nicotinamide adenine dinucleotide - reduced in the cytosol. Aldehyde dehydrogenase (acetaldehyde, NAD) (EC 1.2.1.3, 1.2.1.5), encoded by (pcd [Rv3293] and aldA [Rv0768]) or Rv0147.
- Acetate + ATP + Coenzyme A → Acetyl-CoA + AMP + Diphosphate in the cytosol. Acetyl-CoA synthetase (EC 6.2.1.1), encoded by acs [Rv3667].
- S-Acetyldihydrolipoamide + Coenzyme A ⇌ Acetyl-CoA + Dihydrolipoamide in the cytosol. Pyruvate dehydrogenase (dihydrolipoamide) reversible (EC 2.3.1.168, 2.3.1.12), encoded by bkdC [Rv2495c].
- Dihydrolipoamide + Nicotinamide adenine dinucleotide ⇌ H+ + Lipoamide + Nicotinamide adenine dinucleotide - reduced in the cytosol. Pyruvate dehydrogenase (dihydrolipoamide dehydrogenase) reversible (EC 1.8.1.4), encoded by lpdA [Rv3303c] and Rv0794c.
- H+ + Lipoamide + Pyruvate → S-Acetyldihydrolipoamide + CO2 in the cytosol. Pyruvate dehydrogenase (lipoamide) (EC 1.2.4.1), encoded by (lpdC [Rv0462] or Rv0843) or (bkdB [Rv2496c] and bkdA [Rv2497c]).
- Coenzyme A + Nicotinamide adenine dinucleotide + Pyruvate → Acetyl-CoA + CO2 + Nicotinamide adenine dinucleotide - reduced in the cytosol. Pyruvate dehydrogenase (EC 1.8.1.4, 1.2.1.51, 1.2.4.1, 2.3.1.12), encoded by aceE [Rv2241] and dlaT [Rv2215] and (lpdC [Rv0462] or Rv0843).
- ADPglucose → ADP + Glycogen + H+ in the cytosol. Glycogen synthase (ADPGlc) (EC 2.4.1.21), no gene assigned.
- 3 (2,3-Dihydroxybenzoyl)adenylate + 3 L-seryl-AMP → 6 AMP + Enterochelin + 9 H+ in the cytosol. Enterochelin synthase, encoded by gpm2 [Rv3214].
- D-Glycerate 2-phosphate ⇌ H2O + Phosphoenolpyruvate in the cytosol. Enolase (EC 4.2.1.11), encoded by eno [Rv1023].
- ADP + H+ + Phosphoenolpyruvate → ATP + Pyruvate in the cytosol. Pyruvate kinase (EC 2.7.1.40), encoded by pykA [Rv1617].

Genes: adhE1, pykA, pgmA, gpm1, pgk, pgi, pfkB, pfkA, ppgK, lpdA, Rv0794c, bkdC, lpdC, Rv0843, bkdB, bkdA, aceE, dlaT, tpi, Rv0694, gap, Rv0650, gpm2, eno, glpX, fba, pcd, aldA, Rv0147, acs

Subsystem: Glycolysis